Relations of Homo sapiens BLOC1S3 in Comparative Toxicogenomics Database, through Pathway Commons
Gene-to-gene relations here were derived automatically, often by joining two papers through a shared chemical. They need not mean that one gene acts on the other.

BLOC1S3 has its state changed by AQP7 [PMID 11972053, 32406909]; AQP9 [PMID 11972053, 19341753, 32406909]; AS3MT [PMID 28537708, 32406909]; CTSL [PMID 23968587, 32406909]; GSTO1 [PMID 16930657, 32406909]; OGA; PNP [PMID 12928150, 19248796, 32406909]; SLCO1B1 [PMID 16479312, 32406909].
BLOC1S3 is affected by 2,2',4,4'-Tetrabromodiphenyl ether [PMID 19095052]; FR900359 [PMID 37730182]; aristolochic acid A [PMID 33212167]; arsenite(3-) [PMID 32406909]; benzo[a]pyrene [PMID 27901495, 30157460]; bisphenol A [PMID 25047013]; cyclosporin A [PMID 25562108]; doxorubicin [PMID 29803840]; enzyme inhibitor [PMID 23301498]; leflunomide [PMID 28988120]; paracetamol [PMID 21420995]; thimerosal [PMID 27188386]; urethane [PMID 28818685]; valproic acid [PMID 23179753, 35594946].
BLOC1S3 is in a complex with G3BP1.